Ligand: Col4a1
Organism: Mus musculus
Protein name: Collagen alpha-1(IV) chain

Receptors in cell-cell communication lists:
1. Cd93 (Complement component C1q receptor): listed by Baccin 2020, Cain 2020, CellTalkDB, LIANA mouse consensus, OmniPath ligrecextra, Skelly 2018; ecm ligand; curators' verdict: correct; PMID 1377218
2. Itgb1 (Integrin beta-1): listed by Cain 2020, CellTalkDB, ConnectomeDB2025, NicheNet v1, OmniPath ligrecextra, Skelly 2018; inferred from the human pair; stimulation; PMID 9669995, 10381815, 8223488
3. Itga1 (Integrin alpha-1): listed by Cain 2020, ConnectomeDB2025, NicheNet v1, OmniPath ligrecextra, Skelly 2018; inferred from the human pair; stimulation; PMID 8223488
4. Itgb8 (Integrin beta-8): listed by Cain 2020, ConnectomeDB2025, NicheNet v1, OmniPath ligrecextra, Skelly 2018; inferred from the human pair; stimulation; PMID 7542940
5. Itga2 (Integrin alpha-2): listed by Cain 2020, ConnectomeDB2025, OmniPath ligrecextra, Skelly 2018; inferred from the human pair; stimulation; PMID 10381815, 33026975, 23922814, 15647274, 10617582
6. Cd47 (Leukocyte surface antigen CD47): listed by Cain 2020, LIANA mouse consensus, Skelly 2018
7. Itgav (Integrin alpha-V): listed by Cain 2020, OmniPath ligrecextra, Skelly 2018; stimulation; PMID 14610079
8. Sdc1 (Syndecan-1): listed by CellChatDB v2, LIANA mouse consensus, OmniPath ligrecextra; COLLAGEN signalling; ecm-receptor; KEGG: mmu04512; stimulation
9. Adgrg6 (Adhesion G protein-coupled receptor G6): listed by CellChatDB v2, ConnectomeDB2025; ADGRG signalling; cell-cell contact; inferred from the human pair; PMID 31462748, 25118328
10. Cd44 (CD44 antigen): listed by CellChatDB v2, LIANA mouse consensus; COLLAGEN signalling; ecm-receptor; KEGG: mmu04512
11. Gp6 (Platelet glycoprotein VI): listed by CellChatDB v2, LIANA mouse consensus; COLLAGEN signalling; ecm-receptor; KEGG: mmu04512
12. Itga1+Itgb1: listed by CellChatDB v2, LIANA mouse consensus; COLLAGEN signalling; ecm-receptor; KEGG: mmu04512
13. Itga10+Itgb1: listed by CellChatDB v2, LIANA mouse consensus; COLLAGEN signalling; ecm-receptor; KEGG: mmu04512
14. Itga11+Itgb1: listed by CellChatDB v2, LIANA mouse consensus; COLLAGEN signalling; ecm-receptor; KEGG: mmu04512
15. Itga2+Itgb1: listed by CellChatDB v2, LIANA mouse consensus; COLLAGEN signalling; ecm-receptor; KEGG: mmu04512
16. Itga3+Itgb1: listed by CellChatDB v2, LIANA mouse consensus; COLLAGEN signalling; ecm-receptor; KEGG: mmu04512
17. Itga9+Itgb1: listed by CellChatDB v2, LIANA mouse consensus; COLLAGEN signalling; ecm-receptor; KEGG: mmu04512
18. Itgav+Itgb8: listed by CellChatDB v2, LIANA mouse consensus; COLLAGEN signalling; ecm-receptor; KEGG: mmu04512
19. Sdc4 (Syndecan-4): listed by CellChatDB v2, OmniPath ligrecextra; COLLAGEN signalling; ecm-receptor; KEGG: mmu04512; stimulation
20. A0A2R8W6P0: listed by OmniPath ligrecextra; PMID 32196115
21. A0A571BEJ4: listed by OmniPath ligrecextra; PMID 31462748, 25118328, 28968187
22. A2APM2: listed by OmniPath ligrecextra; stimulation
23. Ddr1 (Epithelial discoidin domain-containing receptor 1): listed by ConnectomeDB2025; inferred from the human pair; PMID 9659900
24. Ddr2 (Discoidin domain-containing receptor 2): listed by ConnectomeDB2025; inferred from the human pair; PMID 9659900
25. Klk6: listed by Ding 2016
26. Mag (Myelin-associated glycoprotein): listed by NicheNet v1; predicted
27. Ncam1 (Neural cell adhesion molecule 1): listed by NicheNet v1; predicted